# minC to minD operon

Organism: Bacillus subtilis 168
Source: SubtiWiki

Genes in order:
1. minC (BSU_28000): cell-division inhibitor
2. minD (BSU_27990): cell division inhibitor

Activated by: comK
Sigma factor: sigA, sigH, sigM
